L-prolyl-[collagen] (cpd42170) in ModelSEED biochemistry

Consumed in:
- O2 + 2-Oxoglutarate + L-prolyl-[collagen] <=> CO2 + Succinate + trans-4-hydroxy-L-prolyl-[collagen] (rxn49239)
- O2 + 2-Oxoglutarate + L-prolyl-[collagen] <=> CO2 + Succinate + trans-3-hydroxy-L-prolyl-[collagen] (rxn49513)